Possible Homo sapiens genes, matched automatically to the figure's text: PTEN, PDK1, GSK3B, TSC1, TSC2, CCND1, BAD

Caption: The PI3K signaling pathway and the downstream targets of Akt.
Paper: Dissecting the PI3K Signaling Axis in Pediatric Solid Tumors: Novel Targets for Clinical Integration. Amos H. P. Loh, et al. Front Oncol. 2013;3:93. PMC3636761, Figure 1
Pathway figure: PI3K signaling pathway and the downstream targets of Akt
